Organism: Rattus norvegicus
Source: PhosphoSitePlus regulatory sites

Modified sites with a known effect (1):
- S444 phosphorylation: NISYRREsAI_____ | function: molecular association, regulation | protein binding: TAX1BP3 (disrupted) | PMID 19635485

Protein: Kcnj4 (potassium inwardly-rectifying channel, subfamily J, member 4)
Protein type: Channel, potassium; Membrane protein, integral; Membrane protein, multi-pass
UniProt: P52190
